Med8 (MGI:MGI:1915269)
GO-CAM causal activity model. Organism: Mus musculus.

Other statements:
- Med8 (part of mediator complex) [direct assay: PMID 20508642]
- Med8 (part of mediator complex) [sequence orthology: PMID 14638676]